Parallels between 5′-end-dependent mRNA degradation pathways in eukaryotes and E
Structural and kinetic insights into stimulation of RppH-dependent RNA degradation by the metabolic enzyme DapF. Ang Gao, et al. Nucleic Acids Res. 2018 Jul 27;46(13):6841-6856. PMC6061855, F1

Parallels between 5′-end-dependent mRNA degradation pathways in eukaryotes and E. coli. In eukaryotes, cap removal by mRNA-decapping enzyme subunit 2 (Dcp2) bound to Dcp1 triggers mRNA decay (). The activity of Dcp2 is modulated by several protein factors, including Enhancer of mRNA Decapping (Edc1) (). The decapped RNA is then degraded by 5′-3′ exoribonuclease 1 (XRN1). In E. coli, the corresponding pathway begins with stepwise removal of the γ and β phosphates of a triphosphorylated transcript by the consecutive action of an unidentified enzyme and RppH (). RppH activity is stimulated by its interaction with the metabolic enzyme DapF. The resulting monophosphorylated RNA 5′ end potentiates internal cleavage by the endonuclease RNase E.
